Class: ligand-gated ion channel

Ligands:
Endogenous: glycine (agonist; pEC50 4.3-4.6; human; PMID 8404844, 9009272)
Endogenous: taurine (agonist; pEC50 3.8; human; PMID 9009272)
Endogenous: Zn2+ (allosteric modulator, inhibition; human; PMID 16144831, 7776247, 9798943)
Endogenous: Zn2+ (allosteric modulator, potentiation; human; PMID 16144831, 7808436, 7776247, 9798943)
Endogenous: Zn2+ (subunit-specific, inhibition; α1, α2 >> α1β, α2β; PMID 15905212)
Endogenous: Zn2+ (subunit-specific, potentiation; α1, α1β > α2, α2β; PMID 16144831)
Approved drug: ivermectin (agonist, irreversible agonist; pEC50 6.4; human; PMID 11278873)
Approved drug: atropine (antagonist; pIC50 3.6; human; PMID 10428078, 17181559)
Approved drug: tropisetron (antagonist; pIC50 4.1; human; PMID 10428078, 17181559)
Approved drug: atropine (subunit-specific, inhibition; α2 > α1; PMID 10428078)
Approved drug: colchicine (subunit-specific, inhibition; α2 > α1; PMID 9681937)
Approved drug: dehydroepiandrosterone (subunit-specific, inhibition; α1, α2  > α1β, α2β ,α4; PMID 11522328)
Approved drug: pregnenolone (subunit-specific, potentiation; α1 only, no effect on α2, α1β; PMID 11522328)
Approved drug: progesterone (subunit-specific, inhibition; α2 > α1, α1β; PMID 11522328)
Approved drug: tropisetron (subunit-specific, potentiation; α1β, α2β , α1, no effect on α2; PMID 10999946)
β-alanine (agonist, partial agonist; pEC50 4.3; human; PMID 9009272)
GABA (agonist, partial agonist; pEC50 0.0-1.2; rat; PMID 11559772, 8211147)
ethanol (allosteric modulator, potentiation; human; Potentiation of weakly activated GlyRs only; PMID 8700149)
RU5135 (antagonist; pKd 8.5; rat; PMID 4007055, 3986429)
[3H]strychnine (antagonist; pKd 8.5; rat; PMID 1326295)
[3H]strychnine (antagonist; pKd 8.5; human; PMID 3037383, 1326295)
cyanotriphenylborate (channel blocker; pIC50 5.9; human; PMID 8090751)
picrotoxinin (channel blocker; pIC50 4.6-5.3; human; PMID 1385113, 7775436, 17714449)
α-Emtbl (subunit-specific, mixed; Potentiation: α2, α1β, α3βinhibition: α3; PMID 10860922)
5,7-dichlorokynurenic acid (subunit-specific, inhibition; α2 > α1; PMID 14645455)
HU-210 (subunit-specific, inhibition; pIC50 7.0-7.3; α3>α2, no inhibition of α1; PMID 18755158)
HU-210 (subunit-specific, potentiation; pEC50 6.6; α1 only, no potentiation of α3 or α3; PMID 18755158)
NBBCC (subunit-specific, inhibition; α2  > α2β; PMID 15722459)
NV-31 (subunit-specific, potentiation; α1 only, no effect on α2, α3; PMID 18329806)
WIN55212-2 (subunit-specific, inhibition; pIC50 6.7-7.0; α3>α2, no inhibition of α1; PMID 18755158)
alkylbenzene sulfonate (subunit-specific, inhibition; α2 > α1; PMID 9435157)
anandamide (subunit-specific, potentiation; pEC50 7.2; α1 and α1β only, no effect on α2 or α3; PMID 18755158)
bilobalide (subunit-specific, inhibition; α2 > α1 > α2β > α1β; PMID 16805834)
cyanotriphenylborate (subunit-specific, inhibition; α1 > α2; PMID 8090751)
ginkgolide A (subunit-specific, inhibition; α2β > α1β; PMID 16805834)
ginkgolide B (subunit-specific, inhibition; α1β, α2β > α1, α2; PMID 18221374, 16805834)
ginkgolide C (subunit-specific, inhibition; α1β, α2β > α1, α2; PMID 16805834)
ginkgolide J (subunit-specific, inhibition; α1β > α1; PMID 18221374)
onternabez (subunit-specific, inhibition; pIC50 6.0-7.0; α3>α2>α1; PMID 18755158)
picrotoxinin (subunit-specific, inhibition; α2, α3 > α1 >> α1β, α2β ,α3β; PMID 1385113, 17714449)

Target: Glycine Receptor (All subtypes)
Family: Glycine receptors